MetaCyc pathway: fumiquinazoline D biosynthesis

5 reactions in ModelSEED biochemistry, ordered through shared intermediates.

1. rxn45375 | unnamed reaction | 3 ATP + L-Alanine + L-Tryptophan + Anthranilate => H2O + 3 PPi + 3 AMP + 2 H+ + FQF
2. rxn46708 | unnamed reaction | 2 O2 + 3 Reduced flavin + FQF <=> 2 H2O + 3 H+ + 3 Flavin + FQF-indoline-2',3'-diol
3. rxn40841 | unnamed reaction | ATP + L-Alanine + FQF-indoline-2',3'-diol => H2O + PPi + AMP + H+ + FQA
4. rxn46033 | fumiquinazoline A oxidase | O2 + FQA <=> H2O2 + fumiquinazoline C
5. rxn43852 | unnamed reaction | fumiquinazoline C <=> FQD

Classes: Alkaloid Biosynthesis; Nitrogen-Containing Secondary Compound Biosynthesis; Secondary Metabolite Biosynthesis